Organism: Saccharomyces cerevisiae S288C
Location: Membrane; Multi-pass membrane protein
General function: Involved in nucleobase transmembrane transporter activity
Specific function: Responsible for intake of thiamine

Metabolites
Thiamine; hydron

Gene Ontology
Component: membrane; cell part
Function: transporter activity; transmembrane transporter activity; substrate-specific transmembrane transporter activity; nucleobase, nucleoside, nucleotide and nucleic acid transmembrane transporter activity; nucleobase transmembrane transporter activity
Process: transmembrane transport; establishment of localization; transport; nucleobase, nucleoside, nucleotide and nucleic acid transport

References
PMID 9235906, PMID 9169871, PMID 14562106, PMID 12872131, PMID 16847258, PMID 18407956

Protein: Thiamine transporter (THI7, YLR237W, UniProt Q05998)